Fosfomycin calcium hydrate (JP18)
KEGG drug D02187
Also called: Fosmicin (TN)

Properties:
* Formula: C3H5O4P. Ca. H2O
* Exact mass: 193.9657
* Mol weight: 194.14

Efficacy:
* Antibacterial, Cell wall biosynthesis inhibitor

Targets:
* UDP-N-acetylglucosamine 1-carboxyvinyltransferase

Pathways of the targets:
* Peptidoglycan biosynthesis (ko00550)

Interactions:
* Drug interaction

Classification:
* Anatomical Therapeutic Chemical (ATC) classification > J ANTIINFECTIVES FOR SYSTEMIC USE > J01 ANTIBACTERIALS FOR SYSTEMIC USE > J01X OTHER ANTIBACTERIALS > J01XX Other antibacterials > J01XX01 Fosfomycin
* Anatomical Therapeutic Chemical (ATC) classification > S SENSORY ORGANS > S02 OTOLOGICALS > S02A ANTIINFECTIVES > S02AA Antiinfectives > S02AA17 Fosfomycin
* USP drug classification > Antibacterials > Antibacterials, Other > Fosfomycin
* Therapeutic category of drugs in Japan > 6  Agents against pathologic organisms and parasites > 61  Antibiotics > 613  Acting mainly on gram-positive and gram-negative bacteria > 6135  Fosfomycins
* Antimicrobials > Antibacterials > Cell wall biosynthesis inhibitor, other > Other peptidoglycan biosynthesis inhibitor
* Drugs listed in the Japanese Pharmacopoeia > Chemicals

Comment:
* Therapeutic category: 6135
* ATC code: J01XX01 S02AA17
* Chemical structure group: DG00633
* Product (DG00633): D00925<US> D02187<JP> D02188<JP/US>

Cross-references:
* PubChem: 7849247
* LigandBox: D02187
